Regulon: NagC regulon
Species: Pasteurella multocida subsp. multocida str. Pm70
Database: RegPrecise 3
Biological process: N-acetylglucosamine utilization
Effector: N-acetylglucosamine-6-phosphate
Regulator family: ROK
Regulator locus tag: PM0683
Regulog: NagC - Pasteurellales
Regulator type: Transcription factor
Regulation mode: repressor
Size: 14 genes in 9 operons
Method: comparative genomics reconstruction; positions are relative to the first gene's start codon

Regulated operons:
Operon gdhA
  Site: TTTTTTTAAATAGACAAAAAA at -134 (score 5.6)
  gdhA (PM0043): NADP-specific glutamate dehydrogenase (EC 1.4.1.4)
Operon znuA
  Site: TTATTTTTTAGTTAAAAAAAA at -96 (score 6.2)
  znuA (PM0926): Zinc ABC transporter, periplasmic-binding protein ZnuA
Operon nagE
  Site: TTTTTTTGCATTATAAAATAA at -196 (score 6.4)
  nagE (PM0876): PTS system, N-acetylglucosamine-specific IIA component (EC 2.7.1.69) / PTS system, N-acetylglucosamine-specific IIB component (EC 2.7.1.69) / PTS system, N-acetylglucosamine-specific IIC component (EC 2.7.1.69)
Operon rpmE1
  Sites: TTATTTTCCCATAAAAAATAA at -98 (score 5.8); TTATTTTTCAGAAAAAAATAA at -34 (score 6.4)
  rpmE1 (PM0220): 50S ribosomal protein L31
Operon nagB-nagA
  Site: TTATTTTATAATGCAAAAAAA at -132 (score 6.4)
  nagB (PM0875): Glucosamine-6-phosphate deaminase (EC 3.5.99.6)
  nagA (PM0874): N-acetylglucosamine-6-phosphate deacetylase (EC 3.5.1.25)
Operon ptsH-ptsI-crr
  Site: TTATTTTTTATCCAAAAATAA at -104 (score 6.4)
  ptsH (PM0898): Phosphocarrier protein of PTS system
  ptsI (PM0897): Phosphoenolpyruvate-protein phosphotransferase of PTS system (EC 2.7.3.9)
  crr (PM0896): PTS system, glucose-specific IIA component (EC 2.7.1.69)
Operon exbB-exbD-tonB
  Site: TTATTTTGCGATACAAATTAA at -33 (score 5.6)
  exbB (PM1186): Biopolymer transport protein ExbB
  exbD (PM1187): Biopolymer transport protein ExbD/TolR
  tonB (PM1188): Periplasmic binding protein TonB
Operon omp
  Site: TTTTTTTTCATTGAAAAATAA at -35 (score 6.6)
  omp (PM1282): Outer membrane receptor protein
Operon omp
  Site: TTATTTTTTATTGAAAAATAA at -89 (score 6.8)
  omp (PM1428): Outer membrane receptor protein
